Reaction: dihydrocorphinate (MNXM1101291) + a reduced two electron carrier (MNXM36) = Acceptor (MNXM8975) + tetrahydrocorphinate (MNXM9146)
Not balanced or not checked.

The same reaction in each source database:
- ModelSEED: dihydrocorphinate + Donor-H2 = Acceptor + tetrahydrocorphinate

Names: RXN-8061.c

Source identifiers: ModelSEED rxn24589
MetaNetX MNXR177063
